N-methylnicotinium ion (cpd24395) in ModelSEED biochemistry

formula C11H18N2, charge 2, mass 177.0; SMILES C[n+]1cccc([C@H]2CCC[NH+]2C)c1; InChIKey HIOROZIUERMMRQ-LLVKDONJSA-O

Synonyms: (R)-N-methylnicotinium ion; (R)-nicotine isomethonium ion; nicotine isomethonium ion

MetaCyc CPD-3183

Formed in:
- S-Adenosyl-L-methionine + Nicotine <=> S-Adenosyl-homocysteine + N-methylnicotinium ion (rxn26997, EC 2.1.1.49)
- S-Adenosyl-L-methionine + (R)-Nicotine <=> S-Adenosyl-homocysteine + N-methylnicotinium ion (rxn47472)